Pathway figure: Autophagy and the inflammasome
Paper: Modulating T Cell Responses via Autophagy: The Intrinsic Influence Controlling the Function of Both Antigen-Presenting Cells and T Cells. Seth D. Merkley, et al. Front Immunol. 2018;9:2914. PMC6302218, F2
Automatic matches of the figure's words to Homo sapiens gene names (unchecked): IL16, NLRP3, IL1B

Caption: Autophagy and the inflammasome. TLR signaling results in the activation of NF-κB which in turn regulates the expression of NLRP3 and pro-IL-1β. Mitochondrial reactive oxygen species (ROS) and DNA can lead to the activation and oligomerization of NLRP3 and recruitment of the adaptor protein ASC. This complex recruit and activates caspase 1 subsequently, recruiting, and activating IL-1β. Autophagy is also induced by TLR signaling which in turn can regulate the inflammasome pathway via direct clearance of activators (mitochondria), inflammasomes and subunits (NLRP3, ASC) as well as its substrates (pro-IL-1β). In the absence of autophagy, damaged mitochondria can accumulate and activate the inflammasome pathway leading to the dysregulation of IL-1β production and secretion.
